Top Ingenuity Pathway Analysis (IPA) interactome derived from transcriptional regulators found in the Vesiclepedia database
Exosome proteomics reveals transcriptional regulator proteins with potential to mediate downstream pathways. Timothy H Ung, et al. Cancer Sci. 2014 Nov;105(11):1384-1392. PMC4454399, F2

Top Ingenuity Pathway Analysis (IPA) interactome derived from transcriptional regulators found in the Vesiclepedia database. Proteins clustered within the Top Networks/Associated Functions as derived from IPA algorithms are shown as members of this interactome, which was entitled “Gene Expression, Cell Cycle, Infectious Disease.” Details of the symbols and edges are described in the legend for Figure .

Possible Homo sapiens genes, matched automatically to the figure's text: RUVBL2, BTG1, RCOR2, RUVBL1, FUS, SRSF2, CAND1, COPS5, YBX1, IRF6, PURB, ALYREF, NACA, NPM1, COPS2, MNDA
